MNXR117979: reaction in the MetaNetX namespace

Reaction: malonyl-CoA + a reduced two electron carrier + O-(S-hexadecanoylpantetheine-4'-phosphoryl)-L-serine residue = 2 CO2 + 1-heptadecene + CoA + a soluble [acyl-carrier protein] + Acceptor
Not balanced or not checked.
EC numbers: 2.3.1

The same reaction in each source database:
- MetaCyc RXN-13258: a palmitoyl-[acp] + malonyl-CoA + a reduced two electron carrier + H+ => 1-heptadecene + 2 CO2 + a soluble [acyl-carrier protein] + coenzyme A + an oxidized electron carrier
